Tubulin polyglutamylase complex
Mus musculus, CORUM

Functions: reproductive structure development
Purification: coimmunoprecipitation;  mass spectrometry studies of complexes
Reference: PMID 15890843

Subunits (5):
- Lrrc49 (leucine rich repeat containing 49): Leucine-rich repeat-containing protein 49 
- Nicn1 (nicolin 1): Nicolin-1
- Tpgs1 (tubulin polyglutamylase complex subunit 1): Tubulin polyglutamylase complex subunit 1 
- Tpgs2 (tubulin polyglutamylase complex subunit 2): Tubulin polyglutamylase complex subunit 2 
- Ttll1 (tubulin tyrosine ligase-like 1): Probable tubulin polyglutamylase TTLL1
